# ROBO
Type: protein family
Organism: Homo sapiens
Identifier: SIGNOR-PF14
Members: ROBO4, ROBO3, ROBO2, ROBO1

Curated causal relations that act on it:
1. SLIT1 (Slit homolog 1 protein) up-regulates ROBO (protein family) by binding.
  Evidence (PMID 16226035; Homo sapiens): Here we describe and compare two human robo3 isoforms, robo3a and robo3b, which differ by the insertion of 26 amino acids at the n-terminus, and these forms appear to be evolutionary conserved. We investigated the bioactivity of these isoforms and show that they have different binding properties to slit.
2. SLIT2 (Slit homolog 2 protein) up-regulates ROBO (protein family) by binding.
  Evidence (PMID 16226035; in vitro): Here we describe and compare two human robo3 isoforms, robo3a and robo3b, which differ by the insertion of 26 amino acids at the n-terminus, and these forms appear to be evolutionary conserved. We investigated the bioactivity of these isoforms and show that they have different binding properties to slit.